IBD pathway, red nodes indicate genes differentially expressed in AUC or EUC
Identification and analysis of key genes associated with ulcerative colitis based on DNA microarray data. Ruifeng Song, et al. Medicine (Baltimore). 2018 May;97(21):e10658. PMC6392526, F3

IBD pathway, red nodes indicate genes differentially expressed in AUC or EUC. AUC = advanced-stage ulcerative colitis, EUC = early-stage ulcerative colitis, IBD = inflammatory bowel disease.
